cytokinin dehydrogenase (EC 1.5.99.12): catalytic mechanism

Cytokinin dehydrogenase (CKX) from Zea mays catalyses the irreversible oxidation of cytokinins, a type of plant hormone which promotes cell division and differentiation. CKX catalyses the conversion of N6-(delta2-isopentenyl)-adenine into adenine. Increased enzyme activity causes drastic abnormalities in the growth and development of the plant.
Reference protein: Cytokinin dehydrogenase 1, CKX1 (Q9T0N8) of Zea mays (Maize)
Reaction: N(6)-dimethylallyladenine (CHEBI:17660) + water (CHEBI:15377) + 1,4-benzoquinone (CHEBI:16509) => adenine (CHEBI:16708) + 3-methylbut-2-enal (CHEBI:15825) + hydroquinone (CHEBI:17594)

Mechanism proposal 1 (rating 3 of 3): The mechanism proceeds as follows: A hydride is accepted by FAD from the substrate C11 atom. A standard FADH oxidation then occurs with quinone. The imine is then hydrolysed in a non-enzymatic step.
Step 1. The nitrogen of trimethylamine initiates the elimination of a hydride ion, which is added to FAD.
Step 2. The first single electron transfer from FAD to quinone. The semi-quinone undergoes double bond rearrangement that results in the deprotonation of water.
Step 3. The second single electron transfer from FAD to quinone which is facilitated by the abstraction of a proton from the FMN by water. The quinol deprotonates another water molecule.
Step 4. The product of the enzyme undergoes spontaneous hydrolysis outside of the active site to produce adenine and 3-methylbut-2-enal.
Step 5. The product of the enzyme undergoes spontaneous hydrolysis outside of the active site to produce adenine and 3-methylbut-2-enal.
Chemical components: bimolecular nucleophilic addition, native state of cofactor regenerated, intermediate terminated, overall product formed, native state of enzyme regenerated, hydride transfer, aromatic bimolecular nucleophilic addition, unimolecular elimination by the conjugate base, electron transfer, radical formation, cofactor used, overall reactant used, intermediate formation, reaction occurs outside the enzyme, proton transfer, intramolecular elimination, radical termination
References: Tissue Localization of Cytokinin Dehydrogenase in Maize: Possible Involvement of Quinone Species Generated from Plant Phenolics by Other Enzymatic Systems in the Catalytic Reaction (PMID:15746157); Structures of Michaelis and Product Complexes of Plant Cytokinin Dehydrogenase: Implications for Flavoenzyme Catalysis (PMID:15321719); Catalytic reaction of cytokinin dehydrogenase: preference for quinones as electron acceptors (PMID:14965342)

Catalytic residues:
- His105 (His105 in PDB 1w1o chain A, CATH 3.30.43.10): alter redox potential, covalently attached
- Asp169 (Asp169 in PDB 1w1o chain A, CATH 3.30.465.10): electrostatic stabiliser, hydrogen bond acceptor
- Glu288 (Glu288 in PDB 1w1o chain A, CATH 3.40.462.10): activator, hydrogen bond donor
